Curated chemical-gene interactions, Comparative Toxicogenomics Database
Organism: Homo sapiens

Effects on cell and tissue processes:
- [sodium arsenite affects lipid metabolic process] which results in decreased abundance of the compound, in Hep G2 Cells (PMID 38734222)

Compound: n-pentanoic acid (MeSH C038780)
